Reaction: L-serine = cysteine
Not balanced or not checked.
Compounds:
- L-serine (MNXM737787; chebi:33384), C3H7NO3, charge 0, SMILES [NH3+][C@@H](CO)C(=O)[O-]
- cysteine (MNXM738067; chebi:15356), C3H7NO2S, charge 0, SMILES NC(CS)C(=O)O

The same reaction in each source database:
- ModelSEED: L-Serine = Cysteine

Names: R02818

Source identifiers: ModelSEED rxn02027
MetaNetX MNXR147855
